Organism: Mus musculus
Source: miRTarBase
Content: experimentally tested microRNA to target interactions; genes are those of the organism named

Repressed targets with strong evidence (2):
- Foxo3 (forkhead box O3): Luciferase reporter assay, qRT-PCR, Western blot; PMID 28321785
- Ppargc1a (peroxisome proliferative activated receptor, gamma, coactivator 1 alpha): Luciferase reporter assay, Western blotting, qRT-PCR (site CCUAAAAUGACACUGCUGAUG); PMID 38863972

microRNA: mmu-miR-34a-3p
